Organism: Bacillus subtilis 168
Source: SubtiWiki functional category

Genes and their functions:
- accD (BSU_29210): production of malonyl-CoA, the substrate for fatty acid biosynthesis
- ahpF (BSU_40100): resistance against peroxide stress
- alaR (BSU_31410): unknown
- albF (BSU_37420): antilisterial bacteriocin (subtilosin) production
- apt (BSU_27610): purine salvage and interconversion
- argG (BSU_29450): biosynthesis of arginine
- aroA (BSU_29750): biosynthesis of aromatic amino acids
- aroF (BSU_22710): biosynthesis of aromatic amino acids
- atpH (BSU_36840): ATP synthesis
- bdhA (BSU_06240): overflow metabolism, fermentation
- bkdAB (BSU_24040): utilization of branched-chain keto acids
- clpC (BSU_00860): protein degradation, positive regulator of autolysin (lytC and lytD) synthesis
- clpP (BSU_34540): protein degradation
- comFA (BSU_35470): genetic competence
- comFC (BSU_35450): nucleotide scavenging, control of motility
- comGA (BSU_24730): genetic competence
- comK (BSU_10420): regulation of genetic competence and DNA uptake
- cotF (BSU_40530): resistance of the spore
- csoR (BSU_33520): control of copper homeostasis
- ctsR (BSU_00830): regulation of protein degradation
- divIVA (BSU_15420): division site selection, chromosome segregation and control of peptidoglycan homeostasis
- fadB (BSU_28540): fatty acid degradation
- fakA (BSU_15840): phosphorylation of fatty acids
- flgN (BSU_35420): flagellar filament assembly
- fliY (BSU_16320): movement and chemotaxis
- frlB (BSU_32610): metabolism of aminoacylated fructose
- ganA (BSU_34130): galactan utilization
- gapA (BSU_33940): catabolic enzyme in glycolysis
- gatC (BSU_06670): translation
- gerW (BSU_29500): unknown
- ggaA (BSU_35690): biosynthesis of teichoic acid
- gltA (BSU_18450): glutamate biosynthesis and control of glutamate degradation
- gmk (BSU_15680): GTP biosynthesis
- groEL (BSU_06030): protein folding and re-folding
- gtaB (BSU_35670): biosynthesis of teichoic acid
- gudB (BSU_22960): glutamate utilization, control of gltC activity
- hbs (BSU_22790): DNA packaging, regulation of nucleoid compaction, required for the initiation of DNA replication
- hemB (BSU_28130): heme biosynthesis
- hpf (BSU_35310): protection of essential ribosomal proteins (S2 and S3)
- hrcA (BSU_25490): regulation of chaperone gene expression
- icd (BSU_29130): TCA cycle
- ilvB (BSU_28310): biosynthesis of branched-chain amino acids
- ilvC (BSU_28290): biosynthesis of branched-chain amino acids and coenzyme A
- iolE (BSU_39720): myo-inositol catabolism
- katA (BSU_08820): detoxification (degradation) of hydrogen peroxide
- kre (BSU_14020): control of ComK accumulation and of bistable competence gene expression
- leuB (BSU_28270): biosynthesis of leucine
- leuC (BSU_28260): biosynthesis of leucine
- lutB (BSU_34040): lactate utilization
- lutC (BSU_34030): utilization of lactate
- mcsA (BSU_00840): control of ctsR activity
- mdh (BSU_29120): TCA cycle
- melA (BSU_30300): utilization of melibiose and raffinose family oligosaccharides (raffinose, stachyose)
- menB (BSU_30800): biosynthesis of menaquinone
- mgsR (BSU_24770): controls a subset of general stress genes
- mntB (BSU_30760): manganese uptake
- mtnA (BSU_13550): methionine salvage
- mtnK (BSU_13560): methionine salvage
- nadB (BSU_27870): NAD biosynthesis
- nin (BSU_03420): genetic transformation, DNA uptake
- odhA (BSU_19370): TCA cycle
- odhB (BSU_19360): TCA cycle
- oxdC (BSU_33240): unknown
- pdxS (BSU_00110): pyridoxal-5-phosphate biosynthesis
- pfkA (BSU_29190): catabolic enzyme in glycolysis
- pgi (BSU_31350): enzyme in glycolysis / gluconeogenesis
- phoC (BSU_36290): detoxification of sugar phosphates
- purA (BSU_40420): purine biosynthesis
- radC (BSU_28040): DNA repair
- recA (BSU_16940): DNA repair/ recombination
- rplK (BSU_01020): translation
- rplN (BSU_01260): translation
- rplV (BSU_01210): translation
- rplW (BSU_01180): translation
- rpmEB (BSU_30700): survival of salt stress
- rpmGA (BSU_24900): translation
- rpoB (BSU_01070): transcription
- rpoC (BSU_01080): transcription
- rpsG (BSU_01110): translation
- rpsH (BSU_01300): translation
- rpsI (BSU_01500): translation
- rpsL (BSU_01100): translation
- rpsM (BSU_01410): translation
- rpsN (BSU_01290): translation
- scoC (BSU_09990): transition state regulator
- sigA (BSU_25200): transcription
- spoIVA (BSU_22800): initiation of spore coat assembly
- spx (BSU_11500): negative and positive regulator of many genes
- srfAA (BSU_03480): antibiotic synthesis, biocontrol of fungal growth
- srfAB (BSU_03490): antibiotic synthesis
- ssbA (BSU_40900): DNA replication, DNA repair/ recombination
- ssbB (BSU_36310): required for efficient genetic transformation
- sspA (BSU_29570): protection of spore DNA
- sspB (BSU_09750): protection of spore DNA
- sspE (BSU_08660): protection of spore DNA
- thiC (BSU_08790): biosynthesis of thiamine
- thyB (BSU_21820): biosynthesis of thymidine nucleotides
- tig (BSU_28230): protein folding
- tufA (BSU_01130): translation
- yceE (BSU_02910): required for survival of ethanol stress and at low temperatures
- ydcI (BSU_04780): unknown
- ydjO (BSU_06270): unknown
- yeaD (BSU_06340): unknown
- yerA (BSU_06560): utilization of N6-methyladenosine
- yfmG (BSU_07480): unknown
- yheA (BSU_09800): unknown
- ykoM (BSU_13340): unknown
- ylbN (BSU_15070): accumulation of 23S rRNA
- ypiF (BSU_22570): unknown
- yrvO (BSU_27510): tRNA modification
- ytsJ (BSU_29220): malate utilization, balancing of the NADPH pool
- ytxH (BSU_29770): unknown
- yvfU (BSU_34060): unknown
- yvrO (BSU_33270): unknown
- zagA (BSU_03360): supply of zinc from rpmE to folE

This is the category Phosphorylation on an Arg residue

Parent categories: Groups of genes > Phosphoproteins
